Pigment biosynthesis in Cytospora mali (Apple Valsa canker fungus) (Valsa mali)

Class: Pigment biosynthesis

Member: Non-reducing polyketide synthase PKS11, gene PKS11, UniProt A0A194VUA1, EC 2.3.1.-
  Cofactors: pantetheine 4'-phosphate
  Function: Non-reducing polyketide synthase; part of the biosynthetic gene cluster 11 that mediates the production of pigments but is not involved in virulence.
  Evidence for the pathway: experimental (PMID:33250871)
Member: Non-reducing polyketide synthase PKS16, gene PKS16, UniProt A0A194VXQ8, EC 2.3.1.-
  Cofactors: pantetheine 4'-phosphate
  Function: Non-reducing polyketide synthase; part of the biosynthetic gene cluster 16 that mediates the production of pigments but is not involved in virulence.
  Evidence for the pathway: experimental (PMID:33250871)
Member: Non-reducing polyketide synthase PKS23, gene PKS23, UniProt A0A194VYT4, EC 2.3.1.-
  Cofactors: pantetheine 4'-phosphate
  Function: Non-reducing polyketide synthase; part of the biosynthetic gene cluster 23 that mediates the production of pigments but is not involved in virulence.
  Evidence for the pathway: experimental (PMID:33250871)
Member: Non-reducing polyketide synthase PKS31, gene PKS31, UniProt A0A194W5I0, EC 2.3.1.-
  Function: Non-reducing polyketide synthase; part of the biosynthetic gene cluster 31 that mediates the production of pigments but is not involved in virulence.
  Evidence for the pathway: experimental (PMID:33250871)
